MNXR146275: RE1943

Reaction: all-trans-18-hydroxyretinoate + NADP(+) + H2O = all-trans-retinoate + H(+) + O2 + NADPH
Mass and charge balanced.
Compounds:
- all-trans-18-hydroxyretinoate (MNXM10629; chebi:139258), C20H27O3, charge -1, SMILES CC(/C=C/C1=C(CO)CCCC1(C)C)=C\C=C\C(C)=C\C(=O)[O-]
- NADP(+) (MNXM5; chebi:58349), C21H25N7O17P3, charge -3, SMILES NC(=O)C1=CC=C[N+]([C@@H]2O[C@H](COP(=O)([O-])OP(=O)([O-])OC[C@H]3O[C@@H](N4C=NC5=C4N=CN=C5N)[C@H](OP(=O)([O-])[O-])[C@@H]3O)[C@@H](O)[C@H]2O)=C1
- H2O (WATER; mnx:WATER), H2O, charge 0, SMILES [H]O[H]
- all-trans-retinoate (MNXM1364381; chebi:35291), C20H27O2, charge -1, SMILES CC1=C(/C=C/C(C)=C/C=C/C(C)=C/C(=O)[O-])C(C)(C)CCC1
- H(+) (MNXM1; mnx:PROTON), H, charge 1, SMILES [H+]
- O2 (MNXM735438; chebi:15379), O2, charge 0, SMILES O=O
- NADPH (MNXM738702; chebi:57783), C21H26N7O17P3, charge -4, SMILES NC(=O)C1=CN([C@@H]2O[C@H](COP(=O)([O-])OP(=O)([O-])OC[C@H]3O[C@@H](N4C=NC5=C4N=CN=C5N)[C@H](OP(=O)([O-])[O-])[C@@H]3O)[C@@H](O)[C@H]2O)C=CC1
EC numbers: 1.14.13; 1.14.14.1 (unspecific monooxygenase)

The same reaction in each source database:
- BiGG RE1943C (RE1943): H2O H2O + Nicotinamide adenine dinucleotide phosphate + 18-hydroxy-all-trans-retinoate = H+ + Nicotinamide adenine dinucleotide phosphate - reduced + O2 O2 + Retinoate
- BiGG RE1943R (RE1943): H2O H2O + Nicotinamide adenine dinucleotide phosphate + 18-hydroxy-all-trans-retinoate = H+ + Nicotinamide adenine dinucleotide phosphate - reduced + O2 O2 + Retinoate
- SABIO-RK 14716: H+ + NADPH + O2 + Retinoate = H2O + NADP+ + 18-Hydroxyretinoic acid
- ModelSEED rxn11900 (R08390): NADPH + O2 + H+ + Tretin M = H2O + NADP + all-trans-18-Hydroxyretinoic acid
- VMH RE1943C: O2 + h + Nicotinamide adenine dinucleotide phosphate - reduced + all-trans-retinoate => Water + Nicotinamide adenine dinucleotide phosphate + 18-hydroxy-all-trans-retinoate
- VMH RE1943R: O2 + h + Nicotinamide adenine dinucleotide phosphate - reduced + all-trans-retinoate => Water + Nicotinamide adenine dinucleotide phosphate + 18-hydroxy-all-trans-retinoate
